Type: protein
Organism: Homo sapiens

Curated causal relations that act on it:
1. PRL (Prolactin) increases the expression of [this protein] by transcriptional regulation (indirect).
  Evidence (PMID 20103718; Homo sapiens; Regulation): PRL up-regulated expression of keratins K5 and K14 and the epithelial stem cell-associated keratins K15 and K19 in organ-cultured HFs and/or isolated HF keratinocytes.

Regulated entity: KRT5
Identifier: P13647
Protein name: Keratin, type II cytoskeletal 5